# ecm interaction adhesion gpcr
Organism: Homo sapiens
Source: ICELLNET, functional category of intercellular communication
Parent category: receptor

Members (2):
- ADGRG1, ADGRG6